Ascl1 (MGI:MGI:96919)
Organism: Mus musculus
Type: Gene Ontology causal activity model

Annotated activities:
- Ascl1 has DNA-binding transcription factor activity [direct assay: PMID 17141158]
- Ascl1 has chromatin binding; input Dll1; occurs in neural tube [direct assay: PMID 23639443]
- Ascl1 has chromatin binding; input Tlx3; occurs in neural tube [direct assay: PMID 23639443]
- Ascl1 acts causally upstream of or within central nervous system neuron development [mutant phenotype: PMID 16469766]
- Ascl1 acts causally upstream of or within positive regulation of neural precursor cell proliferation [mutant phenotype: PMID 21536733]
- Ascl1 acts causally upstream of or within vestibular nucleus development [mutant phenotype: PMID 12885554]
- Ascl1 acts causally upstream of or within stomach neuroendocrine cell differentiation (occurs in stomach glandular region epithelium; results in acquisition of features of neuroendocrine cell) [mutant phenotype: PMID 18173746]
- Ascl1 acts causally upstream of or within positive regulation of transcription by RNA polymerase II (input Tlx3) [genetic interaction: PMID 23639443]
- Ascl1 acts causally upstream of or within neuroblast fate determination [mutant phenotype: PMID 11032813]
- Ascl1 acts causally upstream of or within regulation of gene expression [mutant phenotype: PMID 16469766]
- Ascl1 acts causally upstream of or within neuron fate commitment (results in commitment to neuron) [mutant phenotype: PMID 19191219]
- Ascl1 acts causally upstream of or within musculoskeletal movement, spinal reflex action [mutant phenotype: PMID 23616538]
- Ascl1 acts causally upstream of or within regulation of cell population proliferation (occurs in sympathetic nervous system) [direct assay: PMID 19793887]
- Ascl1 acts causally upstream of or within neuroblast proliferation (occurs in rhombomere 4 ventricular layer; acts on population of neuroblast (sensu Vertebrata)) [genetic interaction: PMID 15976074]
- Ascl1 acts causally upstream of or within positive regulation of Notch signaling pathway [mutant phenotype: PMID 11073877]
- Ascl1 acts causally upstream of or within adrenal chromaffin cell differentiation (occurs in adrenal gland; results in acquisition of features of chromaffin cell) [mutant phenotype: PMID 12361965]
- Ascl1 acts causally upstream of or within positive regulation of transcription by RNA polymerase II (input Scrt2) [direct assay: PMID 23434913]
- Ascl1 acts causally upstream of or within cell maturation [mutant phenotype: PMID 16766700]
- Ascl1 acts causally upstream of or within spinal cord oligodendrocyte cell differentiation (occurs in spinal cord) [genetic interaction: PMID 18287202]
- Ascl1 acts causally upstream of or within spinal cord oligodendrocyte cell fate specification (occurs in spinal cord) [mutant phenotype: PMID 18287202]
- Ascl1 acts causally upstream of or within lung neuroendocrine cell differentiation (occurs in lung epithelium; results in acquisition of features of neuroendocrine cell) [mutant phenotype: PMID 9126746]
- Ascl1 acts causally upstream of or within neuroblast fate determination (occurs in telencephalon ventricular layer; results in determination of neuroblast (sensu Vertebrata)) [mutant phenotype: PMID 12397111]
- Ascl1 acts causally upstream of or within positive regulation of neurogenesis [mutant phenotype: PMID 16469766]
- Ascl1 acts causally upstream of or within regulation of gene expression (occurs in oligodendrocyte; occurs in spinal cord; input Nkx2-2) [mutant phenotype: PMID 18287202]
- Ascl1 acts causally upstream of or within regulation of Notch signaling pathway [mutant phenotype: PMID 19191219]
- Ascl1 acts causally upstream of or within subpallium neuron fate commitment (occurs in cerebral cortex; results in commitment to CNS neuron (sensu Vertebrata)) [mutant phenotype: PMID 9876181]
- Ascl1 acts causally upstream of or within positive regulation of neuron apoptotic process [mutant phenotype: PMID 16469766]
- Ascl1 acts causally upstream of or within regulation of mitotic cell cycle [mutant phenotype: PMID 22991444]
- Ascl1 acts causally upstream of or within neuron development (results in development of autonomic neuron) [mutant phenotype: PMID 8845150]
- Ascl1 acts causally upstream of or within regulation of neurogenesis [mutant phenotype: PMID 20144606, PMID 22991444]
- Ascl1 acts causally upstream of or within olfactory pit development (results in development of nasal pit epithelium) [mutant phenotype: PMID 9108377]
- Ascl1 acts causally upstream of or within neuron development (occurs in nasal pit epithelium; results in development of olfactory receptor cell) [mutant phenotype: PMID 9108377]
- Ascl1 acts causally upstream of or within neuron migration (occurs in trigeminal ganglion; results in movement of motor neuron) [mutant phenotype: PMID 15976074]
- Ascl1 acts causally upstream of or within neuron differentiation (occurs in hindbrain; results in acquisition of features of serotonergic neuron) [mutant phenotype: PMID 15133515]
- Ascl1 acts causally upstream of or within oligodendrocyte development (occurs in spinal cord; results in development of oligodendrocyte) [mutant phenotype: PMID 18287202]
- Ascl1 acts causally upstream of or within positive regulation of transcription by RNA polymerase II (input Tubb3) [direct assay: PMID 23434913]
- Ascl1 acts causally upstream of or within positive regulation of transcription by RNA polymerase II [genetic interaction: PMID 8900141]
- Ascl1 acts causally upstream of or within spinal cord association neuron differentiation (occurs in spinal cord; results in acquisition of features of interneuron) [mutant phenotype: PMID 16715081]
- Ascl1 acts causally upstream of or within Notch signaling pathway (occurs in rhombomere 4 ventricular layer) [genetic interaction: PMID 15976074]
- Ascl1 acts causally upstream of or within oligodendrocyte differentiation (occurs in spinal cord; results in acquisition of features of oligodendrocyte) [mutant phenotype: PMID 18287202]
- Ascl1 acts causally upstream of or within regulation of timing of subpallium neuron differentiation (occurs in telencephalon ventricular layer) [mutant phenotype: PMID 9876181]
- Ascl1 acts causally upstream of or within glial cell differentiation (occurs in rhombomere 4 ventricular layer; results in acquisition of features of oligodendrocyte) [genetic interaction: PMID 15976074]
- Ascl1 acts causally upstream of or within neuron differentiation (results in acquisition of features of GABAergic neuron) [genetic interaction: PMID 15071116]
- Ascl1 acts causally upstream of or within neuron fate commitment (results in commitment to sensory neuron) [mutant phenotype: PMID 12629181]
- Ascl1 acts causally upstream of or within neuron differentiation (occurs in hypothalamus) [mutant phenotype: PMID 16469766]
- Ascl1 acts causally upstream of or within cell differentiation (occurs in lung; results in acquisition of features of neuroendocrine cell) [mutant phenotype: PMID 10952889]
- Ascl1 acts causally upstream of or within positive regulation of transcription by RNA polymerase II (input Dll1) [genetic interaction: PMID 17141158]
- Ascl1 acts causally upstream of or within pattern specification process (occurs in neural tube lateral wall) [mutant phenotype: PMID 15930101]
- Ascl1 acts causally upstream of or within cerebral cortex development (results in development of cerebral cortex) [mutant phenotype: PMID 17678855]
- Ascl1 acts causally upstream of or within neuron fate specification [mutant phenotype: PMID 16469766]
- Ascl1 acts causally upstream of or within generation of neurons [mutant phenotype: PMID 23616538]
- Ascl1 acts causally upstream of or within positive regulation of transcription by RNA polymerase II (input Scrt1) [direct assay: PMID 23434913]
- Ascl1 acts causally upstream of or within neuron differentiation (results in acquisition of features of olfactory receptor cell) [direct assay: PMID 18184563]
- Ascl1 acts causally upstream of or within positive regulation of cell cycle [direct assay: PMID 21536733]
- Ascl1 acts causally upstream of or within neuron fate commitment (results in commitment to interneuron) [genetic interaction: PMID 16020526]
- Ascl1 acts causally upstream of or within regulation of epithelial cell differentiation [mutant phenotype: PMID 23284756]
- Ascl1 acts causally upstream of or within regulation of gene expression (occurs in spinal cord; occurs in oligodendrocyte; input Olig2) [mutant phenotype: PMID 18287202]
- Ascl1 acts causally upstream of or within oligodendrocyte cell fate commitment (occurs in cerebral cortex; results in commitment to oligodendrocyte) [mutant phenotype: PMID 17678855]
- Ascl1 acts causally upstream of or within regulation of transcription by RNA polymerase II [direct assay: PMID 19796622]
- Ascl1 acts causally upstream of or within carotid body glomus cell differentiation (occurs in carotid body; results in acquisition of features of neuroendocrine cell) [mutant phenotype: PMID 15878769]
- Ascl1 acts causally upstream of or within commitment of neuronal cell to specific neuron type in forebrain (occurs in diencephalon) [mutant phenotype: PMID 22991444]
- Ascl1 has protein binding; input Prdm13; occurs in neural tube [physical interaction: PMID 23639443]
- Ascl1 has protein binding; input Tsc2 [physical interaction: PMID 12200424]
- Ascl1 has sequence-specific DNA binding; input Dll1 [direct assay: PMID 17141158]
Other statements:
- Ascl1 (located in neuronal cell body (part of central nervous system ganglion)) [direct assay: PMID 11133151]
- Ascl1 (located in neuronal cell body) [direct assay: PMID 15065125]
- Ascl1 (located in nucleus (part of neuroendocrine cell; part of left lung lobar bronchus)) [direct assay: PMID 10952889]
- Ascl1 (located in nucleus (part of neuroendocrine cell; part of right lung accessory lobe lobar bronchus)) [direct assay: PMID 10952889]
- Ascl1 (located in nucleus (part of neuroendocrine cell; part of right lung caudal lobe lobar bronchus)) [direct assay: PMID 10952889]
- Ascl1 (located in nucleus (part of neuroendocrine cell; part of right lung middle lobe lobar bronchus)) [direct assay: PMID 10952889]
- Ascl1 (located in nucleus (part of right lung cranial lobe lobar bronchus; part of neuroendocrine cell)) [direct assay: PMID 10952889]
- Ascl1 (located in nucleus) [direct assay: PMID 12397111]